MNXR206395: reaction in the MetaNetX namespace

Reaction: 2-octadecanoyl-sn-glycero-3-phospho-(1'-sn-glycerol) + 2 H(+) + octadecanoate = distearoyl phosphatidylglycerol + H2O
Mass and charge balanced.
Compounds:
- 2-octadecanoyl-sn-glycero-3-phospho-(1'-sn-glycerol) (MNXM1371187; slm:000046419), C24H48O9P, charge -1, SMILES CCCCCCCCCCCCCCCCCC(=O)O[C@H](CO)COP(=O)([O-])OC[C@@H](O)CO
- H(+) (MNXM1; mnx:PROTON), H, charge 1, SMILES [H+]
- octadecanoate (MNXM236; chebi:25629), C18H35O2, charge -1, SMILES CCCCCCCCCCCCCCCCCC(=O)[O-]
- distearoyl phosphatidylglycerol (MNXM737492; chebi:61056), C42H83O10P, charge 0, SMILES CCCCCCCCCCCCCCCCCC(=O)OCC(COP(=O)(O)OCC(O)CO)OC(=O)CCCCCCCCCCCCCCCCC
- H2O (WATER; mnx:WATER), H2O, charge 0, SMILES [H]O[H]

The same reaction in each source database:
- VMH PLIPA1G180: Water + Phosphatidylglycerol (dioctadecanoyl, n-C18:0) => h + octadecanoate (n-C18:0) + 2-Acyl-sn-glycero-3-phosphoglycerol (n-C18:0)
